beta-ketodecanoyl-[acyl-carrier-protein] synthase
Rhea reaction RHEA:42264

Enzyme classification: EC 2.3.1.207, beta-ketodecanoyl-[acyl-carrier-protein] synthase
Equation: octanoyl-CoA + malonyl-[ACP] + H(+) = 3-oxodecanoyl-[ACP] + CO2 + CoA
Left side:
- octanoyl-CoA [octanoyl-CoA(4−)]: CHEBI:57386; formula C29H46N7O17P3S, charge -4; SMILES CCCCCCCC(=O)SCCNC(=O)CCNC(=O)[C@H](O)C(C)(C)COP(=O)([O-])OP(=O)([O-])OC[C@H]1O[C@@H](n2cnc3c(N)ncnc32)[C@H](O)[C@@H]1OP(=O)([O-])[O-]
- malonyl-[ACP]: GENERIC:9623; reactive part O-(S-malonylpantetheine-4'-phosphoryl)-L-serine residue (CHEBI:78449)
- H(+) [hydron]: CHEBI:15378; formula H, charge 1; SMILES [H+]
Right side:
- 3-oxodecanoyl-[ACP]: GENERIC:9637; reactive part O-(S-3-oxodecanoylpantetheine-4'-phosphoryl)-L-serine residue (CHEBI:78464)
- CO2 [carbon dioxide]: CHEBI:16526; formula CO2, charge 0; SMILES O=C=O
- CoA [coenzyme A(4−)]: CHEBI:57287; formula C21H32N7O16P3S, charge -4; SMILES CC(C)(COP(=O)([O-])OP(=O)([O-])OC[C@H]1O[C@@H](n2cnc3c(N)ncnc32)[C@H](O)[C@@H]1OP(=O)([O-])[O-])[C@@H](O)C(=O)NCCC(=O)NCCS
Reaction SMILES (left to right): CCCCCCCC(=O)SCCNC(=O)CCNC(=O)[C@H](O)C(C)(C)COP(=O)([O-])OP(=O)([O-])OC[C@H]1O[C@@H](N2C=NC3=C2N=CN=C3N)[C@H](O)[C@@H]1OP(=O)([O-])[O-].*N[C@@H](COP(=O)([O-])OCC(C)(C)[C@@H](O)C(=O)NCCC(=O)NCCSC(=O)CC(=O)[O-])C(*)=O.[H+]>>*N[C@@H](COP(=O)([O-])OCC(C)(C)[C@@H](O)C(=O)NCCC(=O)NCCSC(=O)CC(=O)CCCCCCC)C(*)=O.O=C=O.CC(C)(COP(=O)([O-])OP(=O)([O-])OC[C@H]1O[C@@H](N2C=NC3=C2N=CN=C3N)[C@H](O)[C@@H]1OP(=O)([O-])[O-])[C@@H](O)C(=O)NCCC(=O)NCCS
Status: approved, chemically balanced.
Gene Ontology function: GO:0061990 beta-ketodecanoyl-[acyl-carrier-protein] synthase activity
Cross-references: MetaCyc RXN-13613; KEGG R10172

Enzymes curated in Swiss-Prot (6 proteins, 6 organisms):
- Bacillus subtilis (strain 168): fabHA, Beta-ketoacyl-[acyl-carrier-protein] synthase III 1 (O34746; physiological direction left-to-right; experimental; PMID:10629181)
- Cutibacterium acnes (Propionibacterium acnes): fabH, Beta-ketoacyl-[acyl-carrier-protein] synthase III (P0DW99; physiological direction left-to-right; experimental; PMID:30587339)
- Mycobacterium tuberculosis (strain ATCC 25618 / H37Rv): fabH, Mycobacterial beta-ketoacyl-[acyl-carrier-protein] synthase III (P9WNG3; physiological direction left-to-right; experimental; PMID:10840036, PMID:11278743, PMID:16040614)
- Pseudomonas aeruginosa (strain ATCC 15692 / DSM 22644 / CIP 104116 / JCM 14847 / LMG 12228 / 1C / PRS 101 / PAO1): PA3286, Beta-ketodecanoyl-[acyl-carrier-protein] synthase (Q9HYV7; experimental; PMID:22753057)
- Streptomyces coelicolor (strain ATCC BAA-471 / A3(2) / M145): fabH2, Beta-ketoacyl-[acyl-carrier-protein] synthase III 2 (Q9ZBV4; experimental; PMID:39913464)
- Xanthomonas campestris pv. campestris (strain 8004): fabH, Beta-ketoacyl-[acyl-carrier-protein] synthase III (Q4URQ0; physiological direction left-to-right; experimental; PMID:27595587)

Literature: PMID:10629181, PMID:10840036, PMID:11278743
